# (4S,6S)-cis-Carveol
KEGG compound C11408

## Properties
- Formula: C10H16O
- Exact mass: 152.1201
- Mol weight: 152.23

## Reactions
- (4S,6S)-cis-Carveol <=> (+)-(S)-Carvone (R06375)

## Pathways
- Limonene and pinene degradation (map00903)

## Classification
- Phytochemical compounds > Terpenoids > Monoterpenoids (C10) > Cyclic monoterpenes

## Cross-references
- PubChem: 13582
- KNApSAcK: C00010883
- NIKKAJI: J9.139A
